# Ebpl, emopamil binding protein-like (Rattus norvegicus)

Lipid-related gene in the LIPID MAPS Proteome Database (LMP013425). Gene ID 361054. UniProt D3ZXC8.

Alternate names: emopamil-binding protein-like;
Map Location: 15p12
GO function: cholestenol delta-isomerase activity (IEA)
GO process: sterol metabolic process (IEA)
GO component: endoplasmic reticulum (IEA); integral component of membrane (IEA)
Domains: Emopamil-binding protein